Curated chemical-gene interactions, Comparative Toxicogenomics Database (part 2 of 2)
Organism: Rattus norvegicus

- the compound promotes the reaction [Carvedilol inhibits the reaction [Cadmium Chloride results in increased expression of TNF protein]] (PMID 37002251)
- the compound promotes the reaction [Thioctic Acid inhibits the reaction [Mitogens results in increased expression of TNF protein]] (PMID 29760339)
- Carvedilol promotes the reaction [the compound inhibits the reaction [Cadmium Chloride results in increased expression of TNF protein]] (PMID 37002251)
- Thioctic Acid promotes the reaction [the compound inhibits the reaction [Mitogens results in increased expression of TNF protein]] (PMID 29760339)
- the compound inhibits the reaction [[Desoxycorticosterone co-treated with Sodium Chloride] results in increased expression of TP53 protein] (PMID 22431579)
- the compound inhibits the reaction [sodium arsenite results in increased expression of VEGFA protein] (PMID 39201564)
- the compound inhibits the reaction [Cocaine results in increased activity of XDH protein] (PMID 17217956)

Effects on cell and tissue processes:
- the compound inhibits the reaction [Indican results in increased aerobic respiration], in Kidney Tubules, Proximal, Cells, Cultured (PMID 20519374)
- the compound inhibits the reaction [Cisplatin results in increased apoptotic DNA fragmentation], in Heart, Mitochondria (PMID 24291008)
- the compound inhibits the reaction [Cadmium results in decreased cellular metabolic process], in Kidney Tubules, Proximal, Cell Line, Transformed (PMID 38289529)
- the compound analog inhibits the reaction [Chlorpyrifos results in increased cellular response to DNA damage stimulus], in Fetus, Mesencephalon, Dopaminergic Neurons, Cell Line, Transformed (PMID 29859868)
- [Cadmium co-treated with the compound] results in decreased cGMP biosynthetic process, in Serum (PMID 23703608)
- the compound inhibits the reaction [Mitogens results in decreased cholesterol homeostasis], in Liver (PMID 29760339)
- the compound inhibits the reaction [[Mitogens results in decreased cholesterol homeostasis] which results in increased abundance of Cholesterol], in Liver (PMID 29760339)
- [the compound results in increased susceptibility to Thioctic Acid] inhibits the reaction [Mitogens results in decreased cholesterol homeostasis], in Liver (PMID 29760339)
- [the compound results in increased susceptibility to Thioctic Acid] inhibits the reaction [[Mitogens results in decreased cholesterol homeostasis] which results in increased abundance of Cholesterol], in Liver (PMID 29760339)
- the compound inhibits the reaction [[Gentamicins affects creatine metabolic process] which results in increased abundance of Creatine], in Serum (PMID 28116922)
- the compound inhibits the reaction [Ethanol results in increased detection of oxidative stress], in Stomach (PMID 26522475)
- the compound inhibits the reaction [Cadmium Chloride results in decreased erythrocyte homeostasis], in Blood (PMID 37002251)
- the compound analog inhibits the reaction [Chlorpyrifos results in decreased exploration behavior] (PMID 29859868)
- the compound inhibits the reaction [Cisplatin results in decreased glutathione biosynthetic process], in Heart, Mitochondria (PMID 24291008)
- the compound inhibits the reaction [Ethanol results in decreased glutathione biosynthetic process], in Stomach (PMID 26522475)
- the compound inhibits the reaction [Mitogens results in increased glutathione metabolic process], in Liver (PMID 29760339)
- the compound inhibits the reaction [[Mitogens results in increased glutathione metabolic process] which results in decreased abundance of Glutathione], in Liver (PMID 29760339)
- Thioctic Acid promotes the reaction [the compound inhibits the reaction [Mitogens results in increased glutathione metabolic process]], in Liver (PMID 29760339)
- Thioctic Acid promotes the reaction [the compound inhibits the reaction [[Mitogens results in increased glutathione metabolic process] which results in decreased abundance of Glutathione]], in Liver (PMID 29760339)
- the compound inhibits the reaction [Cisplatin results in decreased glutathione peroxidase activity], in Heart, Mitochondria (PMID 24291008)
- the compound inhibits the reaction [AGT protein modified form results in increased inorganic cation import across plasma membrane], in Kidney, Podocytes, Cells, Cultured (PMID 24037962)
- the compound inhibits the reaction [Cadmium Chloride results in increased lactate dehydrogenase activity], in Blood, Serum (PMID 37002251)
- the compound inhibits the reaction [Gentamicins results in increased lactate dehydrogenase activity], in Serum (PMID 28116922)
- the compound promotes the reaction [Carvedilol inhibits the reaction [Cadmium Chloride results in increased lactate dehydrogenase activity]], in Blood, Serum (PMID 37002251)
- Carvedilol promotes the reaction [the compound inhibits the reaction [Cadmium Chloride results in increased lactate dehydrogenase activity]], in Blood, Serum (PMID 37002251)
- the compound inhibits the reaction [Cadmium Chloride results in increased L-aspartate:2-oxoglutarate aminotransferase activity], in Blood, Serum (PMID 37002251)
- the compound promotes the reaction [Carvedilol inhibits the reaction [Cadmium Chloride results in increased L-aspartate:2-oxoglutarate aminotransferase activity]], in Blood, Serum (PMID 37002251)
- Cadmium Chloride inhibits the reaction [the compound results in increased L-aspartate:2-oxoglutarate aminotransferase activity], in Blood, Serum (PMID 37002251)
- the compound inhibits the reaction [Cadmium Chloride results in decreased leukocyte homeostasis], in Blood (PMID 37002251)
- the compound inhibits the reaction [Ethanol results in increased leukocyte migration involved in inflammatory response], in Stomach (PMID 26522475)
- the compound inhibits the reaction [[Gentamicins affects lipid catabolic process] which results in increased abundance of Malondialdehyde], in Kidney (PMID 28116922)
- the compound inhibits the reaction [Mercuric Chloride results in decreased lipid catabolic process], in Plasma (PMID 23390552)
- the compound inhibits the reaction [Cadmium Chloride results in increased lipid oxidation], in Heart (PMID 37002251)
- the compound inhibits the reaction [Mitogens results in increased lipid oxidation], in Liver (PMID 29760339)
- the compound inhibits the reaction [[Mitogens results in increased lipid oxidation] which results in increased abundance of Malondialdehyde], in Liver (PMID 29760339)
- the compound promotes the reaction [Carvedilol inhibits the reaction [Cadmium Chloride results in increased lipid oxidation]], in Heart (PMID 37002251)
- [the compound results in increased susceptibility to Thioctic Acid] inhibits the reaction [Mitogens results in increased lipid oxidation], in Liver (PMID 29760339)
- [the compound results in increased susceptibility to Thioctic Acid] inhibits the reaction [[Mitogens results in increased lipid oxidation] which results in increased abundance of Malondialdehyde], in Liver (PMID 29760339)
- Carvedilol promotes the reaction [the compound inhibits the reaction [Cadmium Chloride results in increased lipid oxidation]], in Heart (PMID 37002251)
- Thioctic Acid promotes the reaction [the compound inhibits the reaction [Mitogens results in increased lipid oxidation]], in Liver (PMID 29760339)
- Thioctic Acid promotes the reaction [the compound inhibits the reaction [[Mitogens results in increased lipid oxidation] which results in increased abundance of Malondialdehyde]], in Liver (PMID 29760339)
- the compound analog inhibits the reaction [Chlorpyrifos results in decreased locomotion involved in locomotory behavior] (PMID 29859868)
- the compound inhibits the reaction [Cadmium Chloride results in decreased lymphocyte homeostasis], in Blood (PMID 37002251)
- Carvedilol promotes the reaction [the compound inhibits the reaction [Cadmium Chloride results in decreased lymphocyte homeostasis]], in Blood (PMID 37002251)
- the compound inhibits the reaction [Pyrogallol results in increased membrane lipid catabolic process], in Liver (PMID 35944648)
- the compound inhibits the reaction [Cadmium Chloride results in increased NADPH dehydrogenase (quinone) activity], in Heart (PMID 37002251)
- the compound promotes the reaction [Carvedilol inhibits the reaction [Cadmium Chloride results in increased NADPH dehydrogenase (quinone) activity]], in Heart (PMID 37002251)
- Carvedilol promotes the reaction [the compound inhibits the reaction [Cadmium Chloride results in increased NADPH dehydrogenase (quinone) activity]], in Heart (PMID 37002251)
- the compound inhibits the reaction [Cisplatin results in increased NAD(P)H oxidase H2O2-forming activity], in Heart, Mitochondria (PMID 24291008)
- the compound inhibits the reaction [Cadmium Chloride results in increased negative regulation of glutathione biosynthetic process], in Heart (PMID 37002251)
- the compound promotes the reaction [Carvedilol inhibits the reaction [Cadmium Chloride results in increased negative regulation of glutathione biosynthetic process]], in Heart (PMID 37002251)
- Carvedilol promotes the reaction [the compound inhibits the reaction [Cadmium Chloride results in increased negative regulation of glutathione biosynthetic process]], in Heart (PMID 37002251)
- the compound results in increased negative regulation of NAD(P)H oxidase activity, in Aorta (PMID 32738273)
- the compound results in increased negative regulation of NAD(P)H oxidase activity, in Mesenteric Arteries (PMID 32738273)
- the compound inhibits the reaction [Cadmium Chloride results in increased negative regulation of superoxide dismutase activity], in Heart (PMID 37002251)
- the compound inhibits the reaction [Mitogens results in increased negative regulation of superoxide dismutase activity], in Liver (PMID 29760339)
- [the compound results in increased susceptibility to Thioctic Acid] inhibits the reaction [Mitogens results in increased negative regulation of superoxide dismutase activity], in Liver (PMID 29760339)
- Thioctic Acid promotes the reaction [the compound inhibits the reaction [Mitogens results in increased negative regulation of superoxide dismutase activity]], in Liver (PMID 29760339)
- the compound inhibits the reaction [Cadmium Chloride results in decreased neutrophil homeostasis], in Blood (PMID 37002251)
- Carvedilol promotes the reaction [the compound inhibits the reaction [Cadmium Chloride results in decreased neutrophil homeostasis]], in Blood (PMID 37002251)
- the compound inhibits the reaction [Cadmium Chloride results in increased peroxidase activity], in Heart (PMID 37002251)
- the compound promotes the reaction [Carvedilol inhibits the reaction [Cadmium Chloride results in increased peroxidase activity]], in Heart (PMID 37002251)
- Carvedilol promotes the reaction [the compound inhibits the reaction [Cadmium Chloride results in increased peroxidase activity]], in Heart (PMID 37002251)
- the compound results in decreased positive regulation of cell population proliferation, in Coronary Vessels, Endothelial Cells, Cells, Cultured (PMID 14871555)
- the compound inhibits the reaction [Mitogens results in increased positive regulation of cellular extravasation], in Liver, Leukocytes (PMID 29760339)
- the compound promotes the reaction [Thioctic Acid inhibits the reaction [Mitogens results in increased positive regulation of cellular extravasation]], in Liver, Leukocytes (PMID 29760339)
- Thioctic Acid promotes the reaction [the compound inhibits the reaction [Mitogens results in increased positive regulation of cellular extravasation]], in Liver, Leukocytes (PMID 29760339)
- the compound inhibits the reaction [Phenylephrine results in increased positive regulation of DNA biosynthetic process], in Aorta, Thoracic, Muscle, Smooth, Vascular, Cells, Cultured (PMID 14656924)
- the compound inhibits the reaction [Mitogens results in increased positive regulation of fibroblast proliferation], in Liver, Fibroblasts (PMID 29760339)
- the compound promotes the reaction [Thioctic Acid inhibits the reaction [Mitogens results in increased positive regulation of fibroblast proliferation]], in Liver, Fibroblasts (PMID 29760339)
- Thioctic Acid promotes the reaction [the compound inhibits the reaction [Mitogens results in increased positive regulation of fibroblast proliferation]], in Liver, Fibroblasts (PMID 29760339)
- the compound inhibits the reaction [Ethanol results in increased positive regulation of histone H3-K9 acetylation], in Hepatocytes, Cells, Cultured (PMID 20705415)
- the compound inhibits the reaction [Cadmium Chloride results in increased positive regulation of inflammatory response], in Heart (PMID 37002251)
- the compound promotes the reaction [Carvedilol inhibits the reaction [Cadmium Chloride results in increased positive regulation of inflammatory response]], in Heart (PMID 37002251)
- Carvedilol promotes the reaction [the compound inhibits the reaction [Cadmium Chloride results in increased positive regulation of inflammatory response]], in Heart (PMID 37002251)
- the compound inhibits the reaction [Mitogens results in increased positive regulation of macrophage chemotaxis], in Liver, Kupffer Cells (PMID 29760339)
- the compound promotes the reaction [Thioctic Acid inhibits the reaction [Mitogens results in increased positive regulation of macrophage chemotaxis]], in Liver, Kupffer Cells (PMID 29760339)
- Thioctic Acid promotes the reaction [the compound inhibits the reaction [Mitogens results in increased positive regulation of macrophage chemotaxis]], in Liver, Kupffer Cells (PMID 29760339)
- the compound inhibits the reaction [Cadmium Chloride results in increased positive regulation of muscle cell apoptotic process], in Heart (PMID 37002251)
- the compound promotes the reaction [Carvedilol inhibits the reaction [Cadmium Chloride results in increased positive regulation of muscle cell apoptotic process]], in Heart (PMID 37002251)
- Carvedilol promotes the reaction [the compound inhibits the reaction [Cadmium Chloride results in increased positive regulation of muscle cell apoptotic process]], in Heart (PMID 37002251)
- the compound inhibits the reaction [Niacinamide affects positive regulation of NAD(P)H oxidase activity], in Aorta (PMID 23422569)
- the compound inhibits the reaction [Cadmium Chloride results in increased positive regulation of necroptotic process], in Heart (PMID 37002251)
- the compound promotes the reaction [Carvedilol inhibits the reaction [Cadmium Chloride results in increased positive regulation of necroptotic process]], in Heart (PMID 37002251)
- Carvedilol promotes the reaction [the compound inhibits the reaction [Cadmium Chloride results in increased positive regulation of necroptotic process]], in Heart (PMID 37002251)
- the compound inhibits the reaction [[Rotenone co-treated with Soot] results in increased positive regulation of neuron death], in Dopaminergic Neurons, Cells, Cultured (PMID 28283350)
- the compound inhibits the reaction [Ethanol results in increased positive regulation of reactive oxygen species biosynthetic process], in Hepatocytes, Cells, Cultured (PMID 20705415)
- the compound inhibits the reaction [Niacinamide affects positive regulation of reactive oxygen species biosynthetic process], in Aorta (PMID 23422569)
- the compound results in decreased positive regulation of reactive oxygen species biosynthetic process, in Penis, Muscle, Smooth, Vascular (PMID 25217652)
- the compound results in decreased positive regulation of reactive oxygen species biosynthetic process, in Hepatocytes, Cells, Cultured (PMID 20705415)
- the compound inhibits the reaction [Phenylephrine results in increased positive regulation of smooth muscle contraction], in Penis, Muscle, Smooth, Vascular (PMID 25217652)
- the compound inhibits the reaction [Phenylephrine results in increased positive regulation of translation], in Aorta, Thoracic, Muscle, Smooth, Vascular, Cells, Cultured (PMID 14656924)
- the compound results in increased positive regulation of translation, in Aorta, Thoracic, Muscle, Smooth, Vascular, Cells, Cultured (PMID 14656924)
- the compound inhibits the reaction [Cadmium Chloride promotes the reaction [Norepinephrine results in increased positive regulation of vasoconstriction]], in Mesenteric Arteries (PMID 32738273)
- the compound inhibits the reaction [Cadmium Chloride promotes the reaction [Phenylephrine results in increased positive regulation of vasoconstriction]], in Aorta (PMID 32738273)
- the compound inhibits the reaction [Iron-Dextran Complex promotes the reaction [Phenylephrine results in increased positive regulation of vasoconstriction]], in Mesenteric Arteries (PMID 28700905)
- the compound inhibits the reaction [Mercuric Chloride promotes the reaction [Phenylephrine results in increased positive regulation of vasoconstriction]], in Aorta, Thoracic (PMID 28987480)
- the compound inhibits the reaction [Phenylephrine results in increased positive regulation of vasoconstriction], in Aorta, Thoracic (PMID 28987480)
- the compound inhibits the reaction [Phenylephrine results in increased positive regulation of vasoconstriction], in Aorta (PMID 32738273)
- the compound promotes the reaction [Cadmium Chloride inhibits the reaction [Acetylcholine inhibits the reaction [Phenylephrine results in increased positive regulation of vasoconstriction]]], in Aorta (PMID 32738273)
- Mercuric Chloride promotes the reaction [the compound inhibits the reaction [Phenylephrine results in increased positive regulation of vasoconstriction]], in Aorta, Thoracic (PMID 28987480)
- Peptides inhibits the reaction [Mercuric Chloride promotes the reaction [the compound inhibits the reaction [Phenylephrine results in increased positive regulation of vasoconstriction]]], in Aorta, Thoracic (PMID 28987480)
- the compound inhibits the reaction [[Hexachlorocyclohexane co-treated with Dieldrin] results in increased reactive oxygen species biosynthetic process], in Dopaminergic Neurons, Cell Line (PMID 30240590)
- the compound analog inhibits the reaction [[Chlorpyrifos affects reactive oxygen species metabolic process] which results in increased abundance of Reactive Oxygen Species], in Fetus, Mesencephalon, Dopaminergic Neurons, Cell Line, Transformed, Intracellular Space (PMID 29859868)
- [the compound co-treated with CAT protein] inhibits the reaction [Cyclosporine affects regulation of blood pressure], in Cardiovascular System (PMID 32298299)
- the compound inhibits the reaction [Cyclosporine affects regulation of blood pressure], in Cardiovascular System (PMID 32298299)
- the compound inhibits the reaction [Cisplatin affects regulation of mitochondrial membrane potential], in Heart, Mitochondria (PMID 24291008)
- the compound inhibits the reaction [[Gentamicins affects regulation of nitric oxide metabolic process] which results in increased abundance of Nitric Oxide], in Kidney (PMID 28116922)
- the compound inhibits the reaction [Gentamicins affects regulation of urine volume], in Urine (PMID 28116922)
- the compound results in decreased response to oxidative stress, in Kidney (PMID 20551625)
- the compound inhibits the reaction [NFE2L2 mutant form promotes the reaction [PDGFB protein results in increased smooth muscle cell migration]], in Thorax, Aorta, Cells, Cultured (PMID 23413426)
- the compound analog inhibits the reaction [[Chlorpyrifos affects superoxide anion generation] which results in increased abundance of Superoxides], in Fetus, Mesencephalon, Dopaminergic Neurons, Cell Line, Transformed (PMID 29859868)
- the compound inhibits the reaction [Cisplatin results in decreased superoxide dismutase activity], in Heart, Mitochondria (PMID 24291008)
- the compound inhibits the reaction [Ethanol results in decreased superoxide dismutase activity], in Stomach (PMID 26522475)
- the compound inhibits the reaction [Gentamicins results in decreased superoxide dismutase activity], in Kidney (PMID 28116922)
- the compound inhibits the reaction [Mercuric Chloride results in decreased superoxide dismutase activity], in Aorta (PMID 23390552)
- the compound inhibits the reaction [Mitogens results in decreased triglyceride homeostasis], in Liver (PMID 29760339)
- the compound inhibits the reaction [[Mitogens results in decreased triglyceride homeostasis] which results in increased abundance of Triglycerides], in Liver (PMID 29760339)
- the compound inhibits the reaction [AGT protein inhibits the reaction [Acetylcholine inhibits the reaction [Phenylephrine results in increased vasoconstriction]]], in Aorta, Thoracic (PMID 17374653)
- the compound inhibits the reaction [Aluminum Chloride promotes the reaction [Phenylephrine results in increased vasoconstriction]], in Mesenteric Arteries (PMID 28826906)
- the compound inhibits the reaction [Aluminum Chloride promotes the reaction [Phenylephrine results in increased vasoconstriction]], in Aorta (PMID 28826906)
- the compound inhibits the reaction [Ditiocarb inhibits the reaction [Nitric Oxide inhibits the reaction [Phenylephrine results in increased vasoconstriction]]], in Aorta (PMID 18801486)
- the compound inhibits the reaction [EDN1 protein promotes the reaction [Phenylephrine results in increased vasoconstriction]], in Aorta (PMID 18436224)
- the compound inhibits the reaction [Mercuric Chloride promotes the reaction [Phenylephrine results in increased vasoconstriction]], in Aorta, Thoracic (PMID 31415774)
- the compound inhibits the reaction [Phenylephrine results in increased vasoconstriction], in Aorta (PMID 28826906)
- the compound inhibits the reaction [Phenylephrine results in increased vasoconstriction], in Aorta, Thoracic (PMID 31415774)
- [polyethylene glycol-superoxide dismutase co-treated with the compound] inhibits the reaction [EDN1 protein inhibits the reaction [Acetylcholine inhibits the reaction [Phenylephrine results in increased vasoconstriction]]], in Aorta, Thoracic (PMID 24932781)
- [polyethylene glycol-superoxide dismutase co-treated with the compound] inhibits the reaction [EDN1 protein promotes the reaction [Phenylephrine results in increased vasoconstriction]], in Aorta, Thoracic (PMID 24932781)
- the compound inhibits the reaction [EDN1 protein inhibits the reaction [Acetylcholine results in increased vasodilation]], in Aorta (PMID 18436224)
- the compound inhibits the reaction [Niacinamide inhibits the reaction [Acetylcholine affects vasodilation]], in Aorta (PMID 23422569)
- the compound inhibits the reaction [Nicotine inhibits the reaction [Acetylcholine results in increased vasodilation]], in Basilar Artery (PMID 19246430)
- the compound inhibits the reaction [Ozone inhibits the reaction [Acetylcholine results in increased vasodilation]], in Coronary Vessels (PMID 25962394)

Compound: acetovanillone (MeSH C056165)
